Purine Catabolism in Homo sapiens
Subsystem of RECON1, a genome-scale metabolic model of Homo sapiens. It holds 11 reactions and 6 genes.

reaction | equation | compartment | EC | gene rule | PMID
Adenosine deaminase | Adenosine + H2O + H+ => Inosine + Ammonium | cytosol | 3.5.4.4 | ADA | -
Purine-nucleoside phosphorylase (Inosine) | Inosine + Phosphate <=> Hypoxanthine + Alpha-D-Ribose 1-phosphate | cytosol | 2.4.2.15, 2.4.2.1 | PNP | -
Purine-nucleoside phosphorylase (Deoxyinosine) | Deoxyinosine + Phosphate <=> 2-Deoxy-D-ribose 1-phosphate + Hypoxanthine | cytosol | 2.4.2.1, 2.4.2.4 | PNP | -
Purine-nucleoside phosphorylase (Deoxyadenosine) | Deoxyadenosine + Phosphate <=> 2-Deoxy-D-ribose 1-phosphate + Adenine | cytosol | 2.4.2.1 | PNP | -
Purine-nucleoside phosphorylase (Deoxyguanosine) | Deoxyguanosine + Phosphate <=> 2-Deoxy-D-ribose 1-phosphate + Guanine | cytosol | 2.4.2.1, 2.4.2.4 | PNP | -
Guanine deaminase | Guanine + H2O + H+ => Ammonium + Xanthine | cytosol | 3.5.4.3 | GDA | -
Purine-nucleoside phosphorylase (Guanosine) | Guanosine + Phosphate <=> Guanine + Alpha-D-Ribose 1-phosphate | cytosol | 2.4.2.15, 2.4.2.1 | PNP | -
5'-nucleotidase (IMP) | H2O + IMP => Inosine + Phosphate | cytosol | 3.1.3.5, 3.1.3.99 | NT5C1B or NT5C2 or NT5C1B | -
Xanthine oxidase | H2O + Hypoxanthine + O2 => Hydrogen peroxide + Xanthine | peroxisome/glyoxysome | 1.17.3.2 | XDH | -
Xanthine dehydrogenase, peroxisomal | H2O + NAD+ + Xanthine => H+ + NADH + Urate | peroxisome/glyoxysome | 1.17.1.4 | XDH | -
Xanthine  oxidase,peroxisomal | H2O + O2 + Xanthine => Hydrogen peroxide + Urate | peroxisome/glyoxysome | 1.17.3.2 | XDH | -

Genes: ADA, GDA, NT5C1B, NT5C2, PNP, XDH